YetL regulon
Bacillus amyloliquefaciens FZB42, RegPrecise 3

Biological process: Flavonoids response
Effector: Flavonoids
Regulator family: MarR
Regulator locus tag: RBAM_007360
Regulog: YetL - Bacillales
Regulator type: Transcription factor
Regulation mode: repressor
Size: 2 genes in 2 operons
Method: comparative genomics reconstruction; positions are relative to the first gene's start codon

Regulated operons:
Operon yetL
  Site: ACGATACCGCCTTCTCTA at -149 (score 4.7)
  yetL (RBAM_007360): Transcriptional regulator of flavonoidsresponse, MarR family
Operon yetM
  Site: TAGAGAAGGCGGTATCGT at -31 (score 4.7)
  yetM (RBAM_007370): Putative FAD-dependent monooxygenase
